Text mining of the figure suggests these Homo sapiens genes: HBEGF, GPER1, EGFR, SRC

Caption: Schematic overview of proposed G protein-coupled oestrogen receptor 1 (GPER1) signalling. GPER1 is stimulated by 17β-estradiol (E2) and the synthetic agonist G-1. Primary signalling (red arrows) by GPER1 involves stimulation of Gαs and a pertussis toxin (PTX)-sensitive Gαi/o protein, through which adenylate cyclase (AC) is either positively (+) or negatively (−) regulated to yield an increase or decrease in the cAMP level and subsequent cAMP-dependent protein kinase (PKA) activity. Stimulation of Gαi/o also yields the liberation of Gβγ subunits that leads to: (i) activation of phosphoinositide-3 protein kinase (PI3K) and subsequent Akt/PKB protein kinase (Akt/PKB); (ii) activation of Src protein kinase (Src) and subsequent recruitment of the Src-Homology-Containing adaptor protein (SHC), activation of a matrix metalloproteinase (MMP), liberation of heparin-bound epidermal growth factor (HB-EGF) and transactivation of the EGF receptor (EGFR); and (iii) Gβγ-independent activation of the pathway described in (ii). Secondary signalling (black arrows) via transactivation of the EGFR leads to activation of extracellular-regulated protein kinase 1/2 (ERK1/2) and PI3K. GPER1 stimulation also leads to elevation of intracellular Ca2+ through presently unknown mechanisms (?) that involves either primary signalling through Gβγ or secondary signalling through EGFR transactivation. For more details, see text.
Paper: G protein-coupled oestrogen receptor 1 (GPER1)/GPR30: a new player in cardiovascular and metabolic oestrogenic signalling. Bengt-Olof Nilsson, et al. Br J Pharmacol. 2011 Jul;163(6):1131-1139. PMC3144530, F1
Pathway figure: Schematic overview of proposed G protein-coupled oestrogen receptor 1 (GPER1) signalling
